Relations of Homo sapiens PDZK1P1 in Comparative Toxicogenomics Database, through Pathway Commons

PDZK1P1 is affected by bisphenol A [PMID 31715268]; ethylparaben [PMID 37690743]; sodium arsenite [PMID 25879800]; zoledronic acid [PMID 24714768].